RHEA:57624: dihydro-ML-236C carboxylate + reduced [NADPH--hemoprotein reductase] + O2 = 3alpha-hydroxy-3,5-dihydro-ML-236C carboxylate + oxidized [NADPH--hemoprotein reductase] + H2O + H(+)

Left side:
- dihydro-ML-236C carboxylate [4a,5-dihydro-ML-236C carboxylate]: CHEBI:142045; formula C18H29O4, charge -1; SMILES C[C@H]1C=C[C@H]2CCCC[C@@H]2[C@H]1CC[C@@H](O)C[C@@H](O)CC(=O)[O-]
- reduced [NADPH--hemoprotein reductase]: GENERIC:11964; reactive part FMNH2 (CHEBI:57618)
- O2 [dioxygen]: CHEBI:15379; formula O2, charge 0; SMILES O=O
Right side:
- 3alpha-hydroxy-3,5-dihydro-ML-236C carboxylate [3α-hydroxy-3,5-dihydro-ML-236C carboxylate]: CHEBI:142046; formula C18H29O5, charge -1; SMILES C[C@@H]1[C@H](CC[C@@H](O)C[C@@H](O)CC(=O)[O-])[C@H]2CCCCC2=C[C@H]1O
- oxidized [NADPH--hemoprotein reductase]: GENERIC:11965; reactive part FMN (CHEBI:58210)
- H2O [water]: CHEBI:15377; formula H2O, charge 0; SMILES O
- H(+) [hydron]: CHEBI:15378; formula H, charge 1; SMILES [H+]
Reaction SMILES (left to right): [H][C@@]12/C=C\[C@H](C)[C@H](CC[C@@H](O)C[C@@H](O)CC(=O)[O-])[C@@]1([H])CCCC2.CC1=C(C)C=C2C(=C1)NC1=C(NC(=O)NC1=O)N2C[C@H](O)[C@H](O)[C@H](O)COP(=O)([O-])[O-].O=O>>[H][C@]12CCCC/C1=C/[C@@H](O)[C@H](C)[C@@H]2CC[C@@H](O)C[C@@H](O)CC(=O)[O-].CC1=C(C)C=C2C(=C1)/N=C1/C(=O)[N-]C(=O)N=C1N2C[C@H](O)[C@H](O)[C@H](O)COP(=O)([O-])[O-].[H]O[H].[H+]
Status: approved, chemically balanced.
Comment: RHEA:57624 part-of RHEA:57620

Literature: PMID:15034683, PMID:12172803
